HIAT1: innate immunity interactions
Curated in InnateDB. Organism: Homo sapiens.

- HIAT1 interacts with POLR2F (transcriptional regulation; HIAT1 dna). chromatin immunoprecipitation assay, lymphocyte, Burkitt lymphoma cell line, PMID 23994473